Pathway: protoporphyrin-IX biosynthesis
Organism: Klebsiella pneumoniae subsp. pneumoniae (strain ATCC 700721 / MGH 78578)

Class: Porphyrin-containing compound metabolism

Sub-pathway: 5-aminolevulinate from L-glutamyl-tRNA(Glu)
Step 1 of 2: Glutamyl-tRNA reductase, gene hemA (KPN78578_22000), UniProt A6TAP0, EC 1.2.1.70
  (S)-4-amino-5-oxopentanoate + tRNA(Glu) + NADP(+) = L-glutamyl-tRNA(Glu) + NADPH + H(+) [RHEA:12344]
  Function: Catalyzes the NADPH-dependent reduction of glutamyl-tRNA(Glu) to glutamate 1-semialdehyde (GSA).
  Evidence for the pathway: by sequence model
Step 2 of 2: Glutamate-1-semialdehyde 2,1-aminomutase, gene hemL (KPN78578_01680), UniProt A6T4V8, EC 5.4.3.8
  (S)-4-amino-5-oxopentanoate = 5-aminolevulinate [RHEA:14265]
  Cofactors: pyridoxal 5'-phosphate
  Location: Cytoplasm
  Evidence for the pathway: by sequence model

Sub-pathway: coproporphyrinogen-III from 5-aminolevulinate
Step 2 of 4: Porphobilinogen deaminase, gene hemC (KPN78578_42480), UniProt A6TGI8, EC 2.5.1.61
  4 porphobilinogen + H2O = hydroxymethylbilane + 4 NH4(+) [RHEA:13185]
  Cofactors: dipyrromethane
  Evidence for the pathway: by sequence model
Step 4 of 4: Uroporphyrinogen decarboxylase, gene hemE (KPN78578_43140), UniProt A6TGQ4, EC 4.1.1.37
  uroporphyrinogen III + 4 H(+) = coproporphyrinogen III + 4 CO2 [RHEA:19865]
  Location: Cytoplasm
  Function: Catalyzes the decarboxylation of four acetate groups of uroporphyrinogen-III to yield coproporphyrinogen-III.
  Evidence for the pathway: by sequence model

Sub-pathway: protoporphyrinogen-IX from coproporphyrinogen-III (O2 route)
Step 1 of 1: Oxygen-dependent coproporphyrinogen-III oxidase, gene hemF (KPN78578_27280), UniProt A6TC68, EC 1.3.3.3
  coproporphyrinogen III + O2 + 2 H(+) = protoporphyrinogen IX + 2 CO2 + 2 H2O [RHEA:18257]
  Cofactors: a divalent metal cation
  Location: Cytoplasm
  Function: Involved in the heme biosynthesis. Catalyzes the aerobic oxidative decarboxylation of propionate groups of rings A and B of coproporphyrinogen-III to yield the vinyl groups in protoporphyrinogen-IX.
  Evidence for the pathway: by sequence model
